pyridoxal phosphate-6-azophenyl-2',4'-disulfonic acid
Rattus norvegicus, Comparative Toxicogenomics Database, MeSH C077792

Interactions in context:
- pyridoxal phosphate-6-azophenyl-2',4'-disulfonic acid inhibits the reaction [Adenosine Triphosphate results in increased secretion of AVP protein] (PMID 11102496)
- pyridoxal phosphate-6-azophenyl-2',4'-disulfonic acid inhibits the reaction [[Phenylephrine co-treated with Adenosine Triphosphate] results in increased secretion of AVP protein] (PMID 11102496)
- pyridoxal phosphate-6-azophenyl-2',4'-disulfonic acid inhibits the reaction [Adenosine Triphosphate results in increased secretion of OXT protein] (PMID 11102496)
- pyridoxal phosphate-6-azophenyl-2',4'-disulfonic acid inhibits the reaction [[Phenylephrine co-treated with Adenosine Triphosphate] results in increased secretion of OXT protein] (PMID 11102496)
